Peptidoglycan recycling in Vibrio furnissii

Class: Cell wall biogenesis

Member: Beta-hexosaminidase, gene nagZ, UniProt P96157, EC 3.2.1.52
  Hydrolysis of terminal non-reducing N-acetyl-D-hexosamine residues in N-acetyl-beta-D-hexosaminides. PMID:8969206
  Regulation: Inhibited by GlcNAc, 2-acetamido-1-N-(4-L-aspartyl)-2-deoxy-beta-D-glucopyranosylamine (GlcNAc-Asn) and O-(2-acetamido-2-deoxy-D-glucopyranosylidene)-amino-N-phenylcarbamate (PUGNAc).
  Location: Cytoplasm
  Evidence for the pathway: experimental (PMID:8969206)
